Caption: Metabolites are shown in plain text and enzymes in blue boxes. Abbreviations for enzymes are as follows: PARP, poly(ADP-ribose) polymerase; NAMPT, nicotinamide phosphoribosyl transferase; NMNAT, nicotinamide mononucleotide adenylyl transferase; NAPRT, nicotinic acid phosphoribosyl transferase; NADS, NAD synthase. PARP reactions require β-NAD+ as a substrate and generate nicotinamide as a by-product of the PARSylation of proteins. In cells where PARPs are highly active, β-NAD+ is largely provided by a salvage pathway that utilizes nicotinamide. Nicotinamide is processed back to β-NAD+ by two enzymes, NAMPT and NMNAT, with NAMPT catalysis representing the rate limiting step in this process. Alternatively, β-NAD+ can be synthesized de novo from either nutritional tryptophan (via the kynurenine pathway) or via NA, which is processed by NAPRT, NMNAT and NADS.
Paper: Synthetic lethality of PARP and NAMPT inhibition in triple-negative breast cancer cells. Ilirjana Bajrami, et al. EMBO Mol Med. 2012 Oct;4(10):1087-1096. PMC3491838, F2
Pathway figure: Synthetic lethality of PARP and NAMPT inhibition in triple-negative breast cancer cells
